MIBiG BGC0000354: friulimicin A, friulimicin B, friulimicin C, friulimicin D

Organism: Actinoplanes friuliensis (NCBI taxon 196914)
Biosynthetic class: NRPS, Type I
Locus: AJ488769.3
Annotation: completeness unknown, quality questionable.

Compounds
- friulimicin A: C58H92N14O19, 1288.6663 Da; SMILES C[C@@H]1[C@@H](C(=O)N2CCCC[C@@H]2C(=O)N[C@H](C(=O)N[C@H](C(=O)NCC(=O)N[C@H](C(=O)NCC(=O)N[C@@H](C(=O)N[C@@H](C(=O)N3CCC[C@H]3C(=O)N1)C(C)C)[C@@H](C)N)CC(=O)O)CC(=O)O)[C@H](C)C(=O)O)NC(=O)[C@H](CC(=O)N)NC(=O)C/C=C\CCCCCCC(C)C; database ids pubchem:102237795
- friulimicin B: C59H94N14O19, 1302.6820 Da; SMILES CC1C(C(=O)N2CCCCC2C(=O)NC(C(=O)NC(C(=O)NCC(=O)NC(C(=O)NCC(=O)NC(C(=O)NC(C(=O)N3CCCC3C(=O)N1)C(C)C)C(C)N)CC(=O)O)CC(=O)O)C(C)C(=O)O)NC(=O)C(CC(=O)N)NC(=O)C/C=C/CCCCCCCC(C)C; database ids npatlas:NPA019183
- friulimicin C: C58H92N14O19, 1288.6663 Da; SMILES CCC(C)CCCCC/C=C/CC(=O)NC(CC(=O)N)C(=O)NC1C(NC(=O)C2CCCN2C(=O)C(NC(=O)C(NC(=O)CNC(=O)C(NC(=O)CNC(=O)C(NC(=O)C(NC(=O)C3CCCCN3C1=O)C(C)C(=O)O)CC(=O)O)CC(=O)O)C(C)N)C(C)C)C; database ids npatlas:NPA09685
- friulimicin D: C60H96N14O19, 1316.6976 Da; SMILES CCC(C)CCCCCCC/C=C\CC(=O)N[C@@H](CC(=O)N)C(=O)N[C@H]1[C@H](NC(=O)[C@@H]2CCCN2C(=O)[C@H](NC(=O)[C@H](NC(=O)CNC(=O)[C@@H](NC(=O)CNC(=O)[C@@H](NC(=O)[C@@H](NC(=O)[C@H]3CCCCN3C1=O)[C@H](C)C(=O)O)CC(=O)O)CC(=O)O)[C@@H](C)N)C(C)C)C; bioactivity: antibacterial, surfactant; database ids pubchem:102237800

Assembly line
Modules named Unk have no recorded position, so they may be out of order or listed twice.
Module Unk01 on pstA (NRPS type1): adenylation selecting 2,4-diaminobutyric acid [Structure-based inference; Sequence-based prediction]
Module Unk02 on pstB (NRPS type1): adenylation selecting asparagine, aspartic acid [Structure-based inference; Sequence-based prediction]
Module Unk03 on pstB (NRPS type1): adenylation selecting pipecolic acid [Structure-based inference; Sequence-based prediction]
Module Unk04 on pstC (NRPS type1): adenylation selecting 3S-methylaspartic acid [Structure-based inference; Sequence-based prediction]
Module Unk05 on pstC (NRPS type1): adenylation selecting aspartic acid [Structure-based inference; Sequence-based prediction]
Module Unk06 on pstC (NRPS type1): adenylation selecting glycine [Structure-based inference; Sequence-based prediction]
Module Unk07 on pstC (NRPS type1): adenylation selecting aspartic acid [Structure-based inference; Sequence-based prediction]
Module Unk08 on pstC (NRPS type1): adenylation selecting glycine [Structure-based inference; Sequence-based prediction]
Module Unk09 on pstC (NRPS type1): adenylation selecting 2,4-diaminobutyric acid [Structure-based inference; Sequence-based prediction]
Module Unk10 on pstD (NRPS type1): adenylation selecting valine [Structure-based inference; Sequence-based prediction]
Module Unk11 on pstD (NRPS type1): adenylation selecting proline [Structure-based inference; Sequence-based prediction]

Genes, in cluster order
- CAM56763.1: hypothetical protein
- orfAP (CAM56764.1): putative alkaline phosphatase. predicted role: other
- regA (CAM56765.1): regulatory protein A
- expB (CAM56766.1): ExpB. predicted role: transport
- dabA (CAM56767.1): DabA. predicted role: biosynthetic, additional; domains PALP
- dabB (CAM56768.1): DabB. predicted role: biosynthetic, additional
- dabC (CAM56769.1): DabC. predicted role: biosynthetic, additional; domains ATP-grasp_3, ATP-grasp, Dala_Dala_lig_C
- pstA (CAD32904.2): non-ribosomal peptide synthetase A. predicted role: biosynthetic; domain order AMP-binding - PCP - Thioesterase
- CAD32905.1: hypothetical protein
- regB (CAD32906.1): regulatory protein B. predicted role: biosynthetic, additional; domain order TauD
- expA (CAD32907.1): ABC transporter protein. predicted role: transport
- glmB (CAD32908.1): glutamate mutase subunit B
- glmA (CAD32909.1): glutamate mutase subunit A
- lipA (CAD32910.2): acyl-CoA synthase. predicted role: biosynthetic, additional; domain order CAL_domain
- lipB (CAJ18234.2): acyl-CoA dehydrogenase. predicted role: biosynthetic, additional; domains Acyl-CoA_dh_M, Acyl-CoA_dh_1
- CAJ18235.1: hypothetical protein
- lipD (CAJ18236.1): acyl carrier protein. predicted role: biosynthetic, additional; domain order ACP
- pstB (CAJ18237.2): non-ribosomal peptide synthetase B. predicted role: biosynthetic; domain order Condensation_Starter - AMP-binding - PCP - Condensation_LCL - PCP - Condensation_LCL - AMP-binding - PCP - Epimerization - TIGR01720
- pstC (CAM56770.1). predicted role: biosynthetic; domain order NRPS-COM_Nterm - Condensation_DCL - AMP-binding - PCP - Condensation_LCL - AMP-binding - PCP - Condensation_LCL - AMP-binding - PCP - Condensation_LCL - AMP-binding - PCP - Condensation_LCL - AMP-binding - PCP - Condensation_LCL - AMP-binding - PCP - Epimerization - TIGR01720
- pstD (CAM56771.1). predicted role: biosynthetic; domain order NRPS-COM_Nterm - Condensation_DCL - AMP-binding - PCP - Condensation_LCL - AMP-binding - PCP - Thioesterase
- CAM56772.1: hypothetical protein. predicted role: biosynthetic, additional
- lipE (CAM56773.1): LipE. predicted role: biosynthetic, additional; domains PF00561, Abhydrolase_6
- mem (CAM56774.1): Mem. predicted role: biosynthetic, additional
- pip (CAM56775.1): lysine cyclodeaminase. predicted role: biosynthetic, additional
- regC (CAM56776.1): regulatory protein C. predicted role: regulatory
- regD (CAM56777.1): regulatory protein D. predicted role: regulatory
- CAM56778.1: hypothetical protein
- mem2 (CAM56779.1): Mem2. predicted role: transport
- regE (CAM56780.1): regulatory protein E. predicted role: regulatory
- CAM56781.1: hypothetical protein. predicted role: biosynthetic, additional; domains PALP
- CAM56782.1: hypothetical protein
- CAM56783.1: hypothetical protein. predicted role: transport
- CAM56784.1: hypothetical protein

References: PMID 15942003